ALG1L1P (Homo sapiens): relations recorded in Comparative Toxicogenomics Database

ALG1L1P is affected by 17beta-estradiol [PMID 31614463]; S-(1,2-dichlorovinyl)-L-cysteine [PMID 35811015]; iron dichloride [PMID 35984750]; paracetamol [PMID 29067470]; sodium arsenite [PMID 34032870]; urethane [PMID 28818685].